11beta-hydroxy-1-deoxypentalenate (cpd23964) in ModelSEED biochemistry

formula C15H21O3, charge -1, mass 250.0; SMILES C[C@@H]1[C@H](O)C[C@H]2C(C(=O)[O-])=C[C@@H]3CC(C)(C)C[C@]312; InChIKey IZHNAGBQRXWHMT-QLLAZOAUSA-M

Synonyms: (1S,2R,3aR,5aS,8aR)-2-hydroxy-1,7,7-trimethyl-1,2,3,3a,5a,6,7,8-octahydrocyclopenta[c]pentalene-4-carboxylate; 1-deoxy-11beta-hydroxypentalenate; 11beta-hydroxy-1-deoxypentalenic acid

MetaCyc CPD-13620; ChEBI 70779

Formed in:
- O2 + 2-Oxoglutarate + 1-deoxypentalenate => CO2 + Succinate + 11beta-hydroxy-1-deoxypentalenate (rxn23079, EC 1.14.11.-, 1.14.11.35)
Consumed in:
- NAD + 11beta-hydroxy-1-deoxypentalenate <=> NADH + H+ + 1-deoxy-11-oxopentalenate (rxn23086, EC 1.1.1.340, 1.14.13.-)